Bacterial Ghosts-Based Vaccine and Drug Delivery Systems
Bacterial Ghosts-Based Vaccine and Drug Delivery Systems. Haojie Chen, et al. Pharmaceutics. 2021 Nov;13(11):1892. PMC8622331, F4

The pathway that mediates binding of BGs to TLRs on immune or epithelial cells. The cytoplasmic portion of TLR contains a Toll/IL-1 receptor homolog domain that induces the recruitment of various adapters such as MyD88, TRIF, TIRAP/MAL, and TRAM that regulates specific biological responses [,]. Membrane CD- 14 mediates binding between LPS on BGs with a TLR2 homologous dimer, activating the MyD88-independent pathway to produce IFN-1 []. CD-14 also mediates binding of surface LPP and PGN with TLR2/TLR6 or TLR2/TLR1 heterodimers, activating the MyD88-dependent pathway. The MyD88-independent and MyD88-dependent pathways eventually stimulate the production of IFN-1 and NF-κB, which activate the secretion of inflammatory factors such as IL-1β, IL-8, and TNF-α []. These cytokines induce and regulate inflammation, recruit immune cells and induce apoptosis. In addition to activating the TLR5 pathway and the subsequent MAPK pathway, flagella can also activate NLRC4 inflammasome pathway in cells, which induces cell scorch death.

Candidate Homo sapiens genes, from OCR of the figure and alias matching: LBP, CD14, TLR4, TIRAP, LPP, TLR1, TLR2, TNF, TLR5, NLRC4
Candidate Mus musculus genes, from OCR of the figure and alias matching: Lbp, Cd14, Tirap, Lpp, Tlr1, Tlr2, Tnf, Tlr5, Nlrc4
